PAC11 (SGD:S000002896)
GO-CAM causal activity model. Organism: Saccharomyces cerevisiae S288C.

Annotated activities:
- PAC11 acts in establishment of mitotic spindle localization [mutant phenotype: PMID 23577064]
- PAC11 acts in nuclear migration along microtubule [mutant phenotype: PMID 9201714]
Other statements:
- PAC11 (contributes to plus-end-directed microtubule motor activity) [mutant phenotype: PMID 15642746]
- PAC11 (located in cytoplasmic microtubule) [direct assay: PMID 15642746]
- PAC11 (part of cytoplasmic dynein complex) [sequence similarity: PMID 9201714]